3-carboxy-10-(methylsulfanyl)-2-oxodecanoate (cpd35756) in ModelSEED biochemistry

formula C12H18O5S, charge -2, mass 274.331; SMILES CSCCCCCCCC(C(=O)[O-])C(=O)C(=O)[O-]; InChIKey UKHZBTWECWUVPH-UHFFFAOYSA-L

Synonyms: 3-carboxy-10-(methylthio)-2-oxodecanoate

MetaCyc CPD-19487

Formed in:
- NAD + 3-(7'-Methylthio)heptylmalate <=> NADH + H+ + 3-carboxy-10-(methylsulfanyl)-2-oxodecanoate (rxn41195)
Consumed in:
- H+ + 3-carboxy-10-(methylsulfanyl)-2-oxodecanoate => CO2 + 10-Methylthio-2-decanoic acid (rxn47015)